Chromium
Rattus norvegicus, Comparative Toxicogenomics Database, MeSH D002857

Chromium results in increased expression of mRNA:
- Casp8, Dapk3, Daxx, Rock1, Smad2, Smad4 (PMID 17692352)
- Havcr1 (PMID 17934191)

Chromium results in decreased activity of protein:
- Acp5, Alpl (PMID 16866188)
- Cat, Gsr (PMID 15986493)
- Ace (PMID 18374418)
- Pc (PMID 1245476)

Chromium deficiency results in decreased expression of mRNA:
- Fbxo32, Myf5, Myod1, Myog, Trim63 (PMID 20404053)

Chromium results in decreased expression of protein:
- Agt (PMID 18374418)
- Fbxo32 (PMID 19071005)
- Lep (PMID 17114815)

Chromium results in increased expression of protein:
- Casp3 (PMID 17692352)
- Havcr1 (PMID 17934191)

Chromium results in increased activity of protein:
- Cat, Sod1 (PMID 19459437)

Chromium deficiency results in increased expression of mRNA:
- Hsd11b1, Lep (PMID 19846803)

Chromium deficiency results in decreased expression of protein:
- Igf1, Igf2 (PMID 9868179)

Chromium deficiency results in increased expression of protein:
- Lep, Tnf (PMID 19846803)

Chromium affects the localization of protein:
- Gja1 (PMID 23357549)

Chromium deficiency results in increased secretion of protein:
- Ins1 (PMID 7476291)

Chromium affects the expression of mRNA:
- Irs1 (PMID 15862035)

Interactions in context:
- Chromium inhibits the reaction [Alloxan results in increased activity of ACOX1 protein] (PMID 19693677)
- [Niacin co-treated with Chromium] results in increased phosphorylation of AKT1 protein (PMID 19027847)
- Chromium affects the reaction [[AVP protein results in increased uptake of Calcium] which results in increased secretion of Calcium] (PMID 9446840)
- Chromium affects the reaction [INS1 protein affects the reaction [[AVP protein results in increased uptake of Calcium] which results in increased secretion of Calcium]] (PMID 9446840)
- INS1 protein affects the reaction [Chromium affects the reaction [[AVP protein results in increased uptake of Calcium] which results in increased secretion of Calcium]] (PMID 9446840)
- [Arsenic co-treated with Cadmium co-treated with Lead co-treated with Mercury co-treated with Chromium co-treated with Nickel co-treated with Manganese co-treated with Iron] results in decreased activity of CAT protein (PMID 17176674)
- Chromium inhibits the reaction [Alloxan results in decreased activity of CAT protein] (PMID 19693677)
- Chromium inhibits the reaction [Streptozocin results in decreased activity of CAT protein] (PMID 23122718)
- [Niacin co-treated with Chromium] results in increased activity of CAT protein (PMID 16931439)
- Selenium inhibits the reaction [Chromium results in increased activity of CAT protein] (PMID 20580087)
- [Niacin co-treated with Chromium] inhibits the reaction [CAV1 protein binds to NOS3 protein] (PMID 19027847)
- [Niacin co-treated with Chromium] results in decreased expression of CAV1 protein (PMID 19027847)
- [Niacin co-treated with Chromium] promotes the reaction [SLC2A4 protein binds to CAV3 protein] (PMID 19027847)
- [Niacin co-treated with Chromium] results in increased expression of CAV3 protein (PMID 19027847)
- [Arsenic co-treated with Cadmium co-treated with Lead co-treated with Mercury co-treated with Chromium co-treated with Nickel co-treated with Manganese co-treated with Iron] results in decreased activity of GSR protein (PMID 17176674)
- Chromium inhibits the reaction [Streptozocin results in decreased activity of GSR protein] (PMID 23122718)
- [[Niacin binds to Chromium] which co-treated with Cardiotonic Agents] results in increased expression of HMOX1 protein (PMID 16840737)
- [[Niacin binds to Chromium] which co-treated with Cardiotonic Agents] results in increased expression of HSPB1 protein (PMID 16840737)
- [Niacin co-treated with Chromium] inhibits the reaction [Dietary Fats results in increased expression of ICAM1 mRNA] (PMID 18622720)
- [Niacin co-treated with Chromium] inhibits the reaction [Dietary Fats results in increased expression of ICAM1 protein] (PMID 18622720)
- [Vanadium co-treated with Selenium co-treated with Vitamin E co-treated with Chromium] inhibits the reaction [Streptozocin results in decreased expression of IL10 protein] (PMID 15862027)
- [Vanadium co-treated with Selenium co-treated with Vitamin E co-treated with Chromium] results in increased expression of IL4 protein (PMID 15862027)
- INS protein affects the reaction [TF protein affects the transport of Chromium] (PMID 14987854)
- Chromium promotes the reaction [INS1 protein results in increased phosphorylation of IRS1 protein] (PMID 16424121)
- INS1 protein promotes the reaction [TF protein results in increased transport of Chromium] (PMID 11472024)
- Chromium inhibits the reaction [Sucrose results in decreased expression of NOS3 protein] (PMID 17215582)
- [Niacin co-treated with Chromium] results in increased phosphorylation of NOS3 protein (PMID 19027847)
- [Dicumarol results in decreased activity of NQO1 protein] which results in decreased reduction of Chromium (PMID 1379126)
- NTS protein results in increased transport of Chromium (PMID 11208724)
- [Niacin co-treated with Chromium] inhibits the reaction [Dietary Fats results in increased expression of OLR1 mRNA] (PMID 18622720)
- [Niacin co-treated with Chromium] inhibits the reaction [Dietary Fats results in increased expression of OLR1 protein] (PMID 18622720)
- Chromium results in decreased expression of and results in decreased activity of PTPN1 protein (PMID 16424121)
- Chromium inhibits the reaction [SLC13A4 protein affects the transport of Sulfates] (PMID 16129486)
- SLC13A4 protein affects the transport of Chromium (PMID 16129486)
- Chromium inhibits the reaction [Dietary Fats results in decreased expression of SLC2A1 protein] (PMID 21120707)
- Chromium inhibits the reaction [Dietary Fats results in decreased expression of SLC2A3 protein] (PMID 21120707)
- [Niacin co-treated with Chromium] results in increased localization of SLC2A4 protein (PMID 19027847)
- [Zinc co-treated with Chromium] results in increased activity of SOD1 protein (PMID 19459437)
- [Zinc deficiency co-treated with Chromium] results in increased activity of SOD1 protein (PMID 19459437)
- [Niacin co-treated with Chromium] results in increased expression of STAR protein (PMID 17934701)
- [[Niacin co-treated with Chromium] results in increased expression of STAR protein] which results in increased export of Cholesterol (PMID 17934701)
- TF protein affects the transport of Chromium (PMID 14987854)
- TF protein results in increased transport of Chromium (PMID 11472024)
- [Vanadium co-treated with Selenium co-treated with Vitamin E co-treated with Chromium] inhibits the reaction [Streptozocin results in increased expression of TNF protein] (PMID 15862027)
- [Cadmium co-treated with Lead co-treated with Arsenic co-treated with Mercury co-treated with Chromium co-treated with Nickel] affects the expression of TSHB protein (PMID 38797200)
- Chromium inhibits the reaction [Sucrose results in decreased phosphorylation of VASP protein] (PMID 17215582)

Effects on cell and tissue processes:
- [Cadmium co-treated with Lead co-treated with Arsenic co-treated with Mercury co-treated with Chromium co-treated with Nickel] affects thyroid hormone metabolic process, in Serum (PMID 38797200)
- [[Cadmium co-treated with Lead co-treated with Arsenic co-treated with Mercury co-treated with Chromium co-treated with Nickel] affects thyroid hormone metabolic process] which affects the abundance of Thyroxine, in Serum (PMID 38797200)
- [[Cadmium co-treated with Lead co-treated with Arsenic co-treated with Mercury co-treated with Chromium co-treated with Nickel] affects thyroid hormone metabolic process] which affects the abundance of Triiodothyronine, in Serum (PMID 38797200)
- [Cholic Acid results in increased transepithelial transport] which results in increased abundance of Chromium, in Urine (PMID 35584729)
